Reaction: [SAMP]-Gly-Gly (MNXM1089634) + ATP (MNXM3) = [SAMP]-Gly-Gly-AMP (MNXM1089635) + diphosphate (MNXM11)
Not balanced or not checked.
Compounds:
- [SAMP]-Gly-Gly (MNXM1089634; keggC:C21900), C4H7N2O3*, charge 0, SMILES [*]NCC(=O)NCC(=O)O
- ATP (MNXM3; chebi:30616), C10H12N5O13P3, charge -4, SMILES NC1=NC=NC2=C1N=CN2[C@@H]1O[C@H](COP(=O)([O-])OP(=O)([O-])OP(=O)([O-])[O-])[C@@H](O)[C@H]1O
- [SAMP]-Gly-Gly-AMP (MNXM1089635; keggC:C21901), C14H19N7O9P*, charge 0, SMILES [*]NCC(=O)NCC(=O)OP(=O)(O)OC[C@H]1O[C@@H](N2C=NC3=C2N=CN=C3N)[C@H](O)[C@@H]1O
- diphosphate (MNXM11; chebi:33019), HO7P2, charge -3, SMILES [H]OP(=O)([O-])OP(=O)([O-])[O-]

The same reaction in each source database:
- KEGG: ATP + [SAMP]-Gly-Gly <=> Diphosphate + [SAMP]-Gly-Gly-AMP

Names: ATP:[SAMP]-Gly-Gly adenylyltransferase; SAMP-activating enzyme
EC numbers: 2.7.7.100 (SAMP-activating enzyme)
Source identifiers: KEGG R12099
MetaNetX MNXR163648
